Thiamine diphosphate biosynthesis in Trichodesmium erythraeum (strain IMS101)

Class: Cofactor biosynthesis

Member: Phosphomethylpyrimidine synthase, gene thiC (Tery_2464), UniProt Q111Z9, EC 4.1.99.17
  5-amino-1-(5-phospho-beta-D-ribosyl)imidazole + S-adenosyl-L-methionine = 4-amino-2-methyl-5-(phosphooxymethyl)pyrimidine + CO + 5'-deoxyadenosine + formate + L-methionine + 3 H(+) [RHEA:24840]
  Cofactors: [4Fe-4S] cluster
  Evidence for the pathway: by sequence model
Member: Thiazole synthase, gene thiG (Tery_2221), UniProt Q112X4, EC 2.8.1.10
  [ThiS sulfur-carrier protein]-C-terminal-Gly-aminoethanethioate + 2-iminoacetate + 1-deoxy-D-xylulose 5-phosphate = [ThiS sulfur-carrier protein]-C-terminal Gly-Gly + 2-[(2R,5Z)-2-carboxy-4-methylthiazol-5(2H)-ylidene]ethyl phosphate + 2 H2O + H(+) [RHEA:26297]
  Location: Cytoplasm
  Function: Catalyzes the rearrangement of 1-deoxy-D-xylulose 5-phosphate (DXP) to produce the thiazole phosphate moiety of thiamine. Sulfur is provided by the thiocarboxylate moiety of the carrier protein ThiS. In vitro, sulfur can be provided by H(2)S.
  Evidence for the pathway: by sequence model
